EC 1.14.14.1: unspecific monooxygenase (BRENDA) (part 3 of 7)
kcat in Priestia megaterium: Kcat-values of wild-type and mutant enzyme for different fatty acids and alkyl trimethylammonium compounds [Oliver 1997]; 0.016 s-1 for NADH (mutant A74G/F87V/L188Q) [Eiben 2006]; 0.43 s-1 for NADPH (mutant F87A) [Eiben 2006]; 0.45 s-1 for NADPH (wild-type enzyme) [Eiben 2006]; 0.5 s-1 for NADPH (mutant F87G) [Eiben 2006]; 0.83 s-1 for NADPH (mutant A74E/F87V/P386S) [Eiben 2006]; 1.7 s-1 for NADPH (mutant A74G/F87V/L188Q) [Eiben 2006]; 5.67 s-1 for NADPH (mutant A74G/F87V/L188Q/S965D) [Eiben 2006]; 6.5 s-1 for NADPH (mutant A74G/F87V/L188Q/W1046A) [Eiben 2006]; 7 s-1 for NADH (mutant A74G/F87V/L188Q/S965D) [Eiben 2006]; 9.3 s-1 for NADPH (mutant A74G/F87V/L188Q/R966M) [Eiben 2006]; 9.83 s-1 for NADPH (mutant A74G/F87V/L188Q/W1046S) [Eiben 2006]; 32 s-1 for NADH (mutant A74G/F87V/L188Q/R966D) [Eiben 2006]; 37.83 s-1 for NADH (mutant A74G/F87V/L188Q/R966M) [Eiben 2006]; 46.83 s-1 for NADH (mutant A74G/F87V/L188Q) [Eiben 2006]; 89 s-1 for NADH (mutant A74G/F87V/L188Q/W1046A) [Eiben 2006]; 105.2 s-1 for NADH (mutant A74G/F87V/L188Q/W1046A) [Eiben 2006]; 132.2 s-1 for NADPH (mutant A74G/F87V/L188Q) [Eiben 2006]; 156 s-1 for NADH (mutant A74G/F87V/L188Q/W1046S) [Eiben 2006]; 183 s-1 for NADPH (mutant A74G/F87V/L188Q/R966D) [Eiben 2006]; 362.8 s-1 for NADPH (mutant A74G/F87V/L188Q/R966M) [Eiben 2006]; scanning chimeragenesis succeeds in changing bacterial monooxygenase CYP102A1 into an enzyme capable of carrying out the major reaction of insect terpenoid omega-hydroxylase CYP4C7, with a 100fold increase in turnover number [Chen 2010]
Variants in Priestia megaterium: R47E (the mutant enzyme retains significant hydroxylase activity towards saturated fatty acids and shows much increased activity towards C12-C16 alkyl trimethylammonium compounds) [Oliver 1997]; F87A (site-directed mutagenesis, the mutant exhibits an altered regioselectivity and substrate specificity compared with wild-type, it has lower tolerance toward DMSO) [Roccatano 2006]; the enzyme is a target for improving the catalytic performance of P450 BM-3 toward nonnatural substrates of industrial importance in the presence of organic solvents or cosolvents for industrial applications [Roccatano 2006]; A74E/F87V/P386S (site-directed mutagenesis, the mutant shows altered regioselectivity and activity, and cofactor specificity compared to the wild-type mutant) [Eiben 2006]; A74G/F87V/L188Q (site-directed mutagenesis, the mutant shows altered regioselectivity and activity compared to the wild-type mutant) [Eiben 2006]; A74G/F87V/L188Q/R966D (site-directed mutagenesis, the mutant shows altered kinetics, and cofactor specificity compared to the wild-type enzyme) [Eiben 2006]; A74G/F87V/L188Q/R966M (site-directed mutagenesis, the mutant shows altered kinetics, and cofactor specificity compared to the wild-type enzyme) [Eiben 2006]; A74G/F87V/L188Q/S965D (site-directed mutagenesis, the mutant shows altered kinetics, and cofactor specificity compared to the wild-type enzyme) [Eiben 2006]; A74G/F87V/L188Q/W1046A (site-directed mutagenesis, the mutant shows altered kinetics, and cofactor specificity compared to the wild-type enzyme) [Eiben 2006]; A74G/F87V/L188Q/W1046S (site-directed mutagenesis, the mutant shows altered kinetics, and cofactor specificity compared to the wild-type enzyme) [Eiben 2006]; F87G (site-directed mutagenesis, the mutant shows altered regioselectivity and activity compared to the wild-type mutant) [Eiben 2006]; F87GA (site-directed mutagenesis, the mutant shows altered regioselectivity and activity compared to the wild-type mutant) [Eiben 2006]; construction of an engineered CYP102A1 heme domain which utilizes H2O2 as electron donor instead of NADPH [Eiben 2006]; A74G/F87G/L188Q site-directed mutagenesis. The introduction of a smaller amino acid at position 87 results in a more active monooxygenase and a different product profile for the oxidation of substrate (-)-alpha-pinene. [Branco 2008]; A74G/F87V/L188Q site-directed mutagenesis. The introduction of a smaller amino acid at position 87 results in a more active monooxygenase and a different product profile for the oxidation of substrate (-)-alpha-pinene. [Branco 2008]
Variants in Priestia megaterium: A74G/L188Q site-directed mutagenesis. MD simulations of the double mutant A74G L188Q (GQ) show that the substrate is blocked from accessing the heme oxygen by the side chain of the F87, when it adopts the conformation found in the X-ray structure. [Branco 2008]; A328F (site-directed mutagenesis, the mutant shows altered enantioselectivity compared to the wild-type enzyme) [Roiban 2014]; A328K (site-directed mutagenesis, the mutant shows altered enantioselectivity compared to the wild-type enzyme) [Roiban 2014]; A328R (site-directed mutagenesis, the mutant shows altered enantioselectivity compared to the wild-type enzyme) [Roiban 2014]; A328Y (site-directed mutagenesis, the mutant shows altered enantioselectivity compared to the wild-type enzyme) [Roiban 2014]; mutants of enzyme P450-BM3 evolved by directed evolution are excellent catalysts in the CH-activating oxidative hydroxylation of 1-tetralone derivatives and of indanone, with unusually high regio- and enantioselectivity [Roiban 2014]; R47S/Y51W/ I401M (use for electrochemical conversion of p-xylene to 2,5-dimethylphenol) [Tosstorff 2014]
Subunits in Priestia megaterium: structure alteration due to organic solvents, analysis by molecular dynamics simulation study using the X-ray P450 BM-3 crystal structure, PDB code 1BU7 [Roccatano 2006]; the enzyme is a natural fusion enzyme composed of an N-terminal heme monooxygenase linked to the C-terminal diflavin reductase domain [Eiben 2006]
Thermal stability in Priestia megaterium: melting temperatures of the CYP102A1 monooxygenase and the CYP102A1 reductase domain differ by about 15°C: whereas Tm for the monooxygenase domain is 63°C, it is only 48°C for the reductase domain [Eiben 2006]; 46 °C (10 min, half-life, wild-type CYP102A1) [Eiben 2006]; 61 °C (10 min, half-life, engineered CYP102A1 heme domain which utilizes H2O2 as electron donor) [Eiben 2006]
Organic solvents in Priestia megaterium: DMSO (inactivation mechanism, the mutant F87A is more sensitive to DMSO than the wild-type enzyme due to the absence of the phenyl ring in the mutant which promotes interactions of the DMSO molecule with the heme iron resulting in water displacement by DMSO at the catalytic heme center, box by stacking equilibrated boxes of solvent molecules to, modeling of DMSO in the active site channel, overview) [Roccatano 2006]; inactivation mechanism of monooxygenase P450 BM-3 by organic cosolvents: a molecular dynamics simulation study using the X-ray P450 BM-3 crystal structure, PDB code 1BU7 [Roccatano 2006]
Crystal structure in Priestia megaterium: crystal structure of the complex between the heme- and FMN-binding domains of the enzyme, crystals are grown at room temperature by liquid-liquid free interface diffusion in a capillary, the flavodoxin-like flavin domain is positioned at the proximal face of the heme domain [Sevrioukova 1999]; crystallization of the wild-type and mutant CYP102A1 with and without bound substrates and one including theFMNbinding domain [Eiben 2006]; molecular dynamics simulations on two CYP102A1 mutants in complex with (-)-alpha-pinene to explore the molecular mechanism of substrate recognition and to predict regioselectivity. [Branco 2008]
Cloning in Priestia megaterium: expression in Escherichia coli [Oliver 1997]; expression in Escherichia coli in fed-batch fermentation [Eiben 2006]; expression in Escherichia coli BL21 (DE3) using the pET281 expression system [Branco 2008]; homologous peptide fragments of terpene omega-hydroxylase CYP4C7 from Diploptera punctata inserted into CYP102A1 [Chen 2010]; exprression in Escherichia coli [Tosstorff 2014]
Purification in Priestia megaterium: several purification protocols are published, based on ion exchange chromatography, hydrophobic interaction chromatography or metal affinity chromatography, resulting in high levels of purity depending on the further application of the enzymes [Eiben 2006]
Application in Priestia megaterium: the enzyme is a target for improving the catalytic performance of P450 BM-3 toward nonnatural substrates of industrial importance in the presence of organic solvents or cosolvents for industrial applications [Roccatano 2006]; synthesis (the enzyme is intersting for regioselective production of compounds) [Eiben 2006]; right immobilization conditions are important for developing a catalytically active P450 based biosensor [Panicco 2008]; biotechnology (scanning chimeragenesis can be a useful method for producing new enzymatic products from CYP102A1 and may be used as a new systematic tool for changing substrate selectivity and regiospecificity among any two cytochromes P450 that have a common substrate, to study the interaction between enzymes and the substrate or to create new chimeric proteins for pharmaceutical and industrial uses) [Chen 2010]; synthesis (P450-BM3 enzyme mutants are ueful for CH-activating oxidative hydroxylation of readily available 1-tetralone derivatives with high degrees of regio- and stereoselectivity, e.g. oxidative hydroxylation of indane and tetralin, an approach which is currently not possible using chiral synthetic CH-activating transition metal catalysts) [Roiban 2014]; synthesis (electrochemical conversion of p-xylene to 2,5-dimethylphenol by mutant R47S/Y51W/ I401M and comparison of mediators cobalt sepulchrate and pentamethylcyclopentadienyl rhodium 2,2'-bipyridin) [Tosstorff 2014]; synthesis (BM3 is coimmobilized with glucose dehydrogenase (type IV, from B. megaterium), as fusion proteins with the polycationic binding module Zbasic2, on anionic sulfopropyl?activated carrier. Immobilization via Zbasic2 enables each enzyme to be loaded in controllable amount. Using lauric acid as a representative P450 substrate, complete hydroxylation at low catalyst loading (below 0.1 mol%) and efficient electron coupling (74%), inside of the catalyst particle, to the regeneration of NADPH from glucose (27 cycles) is achieved. The immobilized P450 BM3 shows a total turnover number of about 18000 per second) [Valikhani 2018]
Names used in Priestia megaterium: CYP102 [Oliver 1997, Sevrioukova 1999]; cytochrome P-450 BM3 (enzyme contains a P-450 heme domain and an NADPH-cytochrome P-450 reductase flavoprotein domain in a single polypeptide chain) [Oliver 1997]; cytochrome P-450 BM3 [Sevrioukova 1999, Panicco 2008]; flavocytochrome P450BM-3 [Sevrioukova 1999]; monooxygenase P450 BM-3 [Roccatano 2006]; CYP102 monooxygenase [Eiben 2006]; CYP102A1 [Eiben 2006, Panicco 2008, Branco 2008, Chen 2010, Roiban 2014, Tosstorff 2014]; P450 BM3 [Branco 2008]; cytochrome P450 BM3 [Chen 2010]; BG04_163 [Roiban 2014]; P450-BM3 [Roiban 2014]; BM3 [Tosstorff 2014]

Protein in Rattus norvegicus: studied in [Theoharides 1981, Gorinova 2005, Chan 2006, Hirao 2006, Kobayashi 2000]; 2fold increase in enzyme activity on diet of total parenteral nutrition plus choline [Cashman 2004]; several isozymes, e.g. CYP4F and CYP4A, 9-week-old, male Sprague-Dawley rats [Ito 2006]; Cyp1a2 (P04799), Cyp3a1 (P04800), Cyp2e1 (P05182), Cyp2c11 (P08683) [Pekthong 2009]; male sprague-dawley rats [Acharya 2009]; isozyme CYP4A1 [Nayeem 2010]; Cyp1a2 (P04799), Cyp3a1 (P04800) [Kolrep 2016]; Cyp2c11 (P08683) [Indra 2020]
Natural substrates and products in Rattus norvegicus: 7-ethoxycoumarin + [reduced NADPH-hemoprotein reductase] + O2 -> 7-hydroxycoumarin + [oxidized NADPH-hemoprotein reductase] + H2O + ? (wild-type enzyme and recombinant enzyme CYP1A1 fused to yeast reductase and expressed in transgenic tobacco plants) [Gorinova 2005]; benzo-pyrene + [reduced NADPH-hemoprotein reductase] + O2 -> ? (recombinant enzyme CYP1A1 fused to yeast reductase and expressed in transgenic tobacco plants) [Gorinova 2005]; chlorotoluron + [reduced NADPH-hemoprotein reductase] + O2 -> ? (a combination of oxidative N-demethylation and hydroxylation of the ring-methyl group, recombinant enzyme CYP1A1 fused to yeast reductase and expressed in transgenic tobacco plants) [Gorinova 2005]; no fluctuations between the light and dark periods under ad libitum and restricted feeding conditions, effects on P450 monooxygenase activities in male rats, overview [Hirao 2006]; arachidonic acid + O2 + NADPH -> 20-hydroxyeicosatetraenoic acid + H2O + NADP+ (product: i.e. 20-HETE, a potent constrictor of renal microvessels and inhibits Na+ reabsorption in the proximal tubule and thick ascending limb) [Ito 2006]; the cytochrome P-450 4, CYP4, family catalyze the omega-hydroxylation of fatty acids, metabolic regulation, overview, PPARalpha agonist increased the transcription activity of rat CYP4A1 [Ito 2006]; CYP4A enzymes predominantly function as AA omega-hydroxylases, hydroxy metabolites are roduced by the individual CYP isoforms in a regio- and stereoselective manner. CYP isoforms that do not produce 20-hydroxyeicosatetraenoic acid but function predominantly as AA (omega-1)-hydroxylases include CYP1A1, but also act regioselective [Nayeem 2010]; sertraline + [reduced NADPH-hemoprotein reductase] + O2 -> demethylsertraline + formaldehyde + [oxidized NADPH-hemoprotein reductase] + H2O (i.e. (1S,4S)-N-methyl-4-(3,4-dichlorophenyl)-1,2,3,4-tetrahydro-1-naphthylamine, a one-step oxidative N-demethylation) [Kobayashi 2000]
Substrates and products in Rattus norvegicus: aryl hydrocarbons + [reduced NADPH-hemoprotein reductase] + O2 -> ? (prostaglandins) [Theoharides 1981]; 7-ethoxyresorufin + O2 + reduced donor -> ? (7-ethoxyresorufin O-deethylation) [Chan 2006]; 7-ethoxycoumarin + [reduced NADPH-hemoprotein reductase] + O2 -> ? [Hirao 2006]; 7-hydroxycoumarin + [reduced NADPH-hemoprotein reductase] + O2 -> ? [Hirao 2006]; 7-methoxycoumarin + [reduced NADPH-hemoprotein reductase] + O2 -> ? [Hirao 2006]; 7-propoxycoumarin + [reduced NADPH-hemoprotein reductase] + O2 -> ? [Hirao 2006]; the enzyme performs dealkylation of 7-alkoxycoumarin [Hirao 2006]; arachidonic acid + O2 + NADPH -> 20-hydroxyeicosatetraenoic acid + H2O + NADP+ (product: i.e.20-HETE) [Ito 2006]; 6beta-hydroxytestosterone + [reduced NADPH-hemoprotein reductase] + O2 -> ? [Pekthong 2009]; 7-ethoxyresorufin + [reduced NADPH-hemoprotein reductase] + O2 -> ? [Pekthong 2009]; p-nitrophenol + [reduced NADPH-hemoprotein reductase] + O2 -> ? [Pekthong 2009]; tolbutamide + [reduced NADPH-hemoprotein reductase] + O2 -> ? [Pekthong 2009]; adrenic acid + [reduced NADPH-hemoprotein reductase] + O2 -> ? (i.e. all-cis-7,10,13,16-docosatetraenoic acid) [Nayeem 2010]; arachidonic acid + [reduced NADPH-hemoprotein reductase] + O2 -> 20-hydroxyeicosatetraenoic acid + 19-hydroxyeicosatetraenoic acid + [oxidized NADPH-hemoprotein reductase] + H2O (product: ratio 12:1) [Nayeem 2010]; docosahexaenoic acid + [reduced NADPH-hemoprotein reductase] + O2 -> 22-hydroxydocosahexaenoic acid + [oxidized NADPH-hemoprotein reductase] + H2O [Nayeem 2010]; eicosapentaenoic acid + [reduced NADPH-hemoprotein reductase] + O2 -> 20-hydroxyeicosapentaenoic acid + 19-hydroxyeicosapentaenoic acid + [oxidized NADPH-hemoprotein reductase] + H2O (product: ratio 4:3) [Nayeem 2010]; linoleic acid + [reduced NADPH-hemoprotein reductase] + O2 -> (9Z,12Z)-18-hydroxyoctadeca-9,12-dienoic acid + [oxidized NADPH-hemoprotein reductase] + H2O [Nayeem 2010]; the enzyme shows (omega-1)-hydroxylase activity against arachidonic acid, linoleic acid, and especially against eicosapentaenoic acid and docosahexaenoic acid, substrate specificities of isozymes, overview [Nayeem 2010]; okadaic acid + NADPH + O2 -> ? [Kolrep 2016]; okadaic acid + [reduced NADPH-hemoprotein reductase] + O2 -> ? + [oxidized NADPH-hemoprotein reductase] [Kolrep 2016]; vandetanib + [reduced NADPH-hemoprotein reductase] + H+ + O2 -> N-desmethylvandetanib + [oxidized NADPH-hemoprotein reductase] + ? [Indra 2020]
Cofactors in Rattus norvegicus: FAD [Gorinova 2005]; NADPH [Gorinova 2005, Nayeem 2010, Indra 2020]; NADH (when NADH is used together with NADPH in the incubation mixture, CYP2C11 produces up to 1.2times higher levels of N-desmethylvandetanib) [Indra 2020]
Metals and ions in Rattus norvegicus: Fe2+ (heme iron) [Gorinova 2005]
Activators (+) in Rattus norvegicus: the enzyme is induced and inhibited by the fungicide bitertanol, application increases the activiy of several cytochrome P450 monooxygenases in liver, kidney, and lung several fold, overview [Chan 2006]
Inhibitors (-) in Rattus norvegicus: bitertanol (7-ethoxyresorufin O-deethylation is inhibited by the fungicide bitertanol, IC50: 800-900 nM) [Chan 2006]; N-benzoloxycarbonyl-Leu-Leu-leucinal (MG132, high concentrations are cytotoxic and can suppress CYP3A synthesis. Biphasic concentration effect on CYP3A turnover: stabilization at 0.005 to 0.01 mM with marked suppression at more than 0.1 mM. Marked (approximately 4fold) MG132 concentration-dependent RNA-dependent protein kinase-like ER-bound elF2alpha-kinase autophosphorylation, along with an 8fold increase in elF2alpha-phosphorylation. In parallel, MG132 also activates general control nonderepressible-2 elF2alpha kinase in a concentration-dependent manner, but not the heme-regulated inhibitor elF2alpha kinase. Consequently dramatic translational shutoff of total hepatic protein, including but not limited to CYP3A and tryptophan 2,3-dioxygenase protein syntheses) [Acharya 2009]; ketoconazole [Kolrep 2016]
IC50 in Rattus norvegicus: 0.0008-0.0009 mM for bitertanol (7-ethoxyresorufin O-deethylation is inhibited by the fungicide bitertanol, IC50: 800-900 nM) [Chan 2006]
Function in Rattus norvegicus: metabolism (cytochrome P450-dependent metabolism of omega-6 polyunsaturated fatty acids, overview) [Nayeem 2010]; metabolism (metabolism of okadaic acid to oxygenated metabolites correlates with detoxification by Cyp3A enzymes. The okadaic acid toxicity is enhanced in the presence of rat CYP1A2) [Kolrep 2016]; metabolism (metabolism of okadaic acid to oxygenated metabolites correlates with detoxification by Cyp3A enzymes. The rate of detoxification by rat Cyp3a1 is lower compared to human CYP3A enzymes) [Kolrep 2016]
Expression in Rattus norvegicus: down-regulated (in hepatocyte cultures, treated with 0.05 mM Andrographis paniculata extract and Andrographolide, CYP2E1 is not significantly decreased (by 30%)) [Pekthong 2009]; down-regulated (in hepatocyte cultures, treatment with 0.05 mM Andrographis paniculata extract and Andrographolide results in a 50% decrease in CYP3A1 expression and activity) [Pekthong 2009]; down-regulated (in hepatocyte cultures, treatment with 0.05 mM Andrographis paniculata extract and Andrographolide results in a 60% decrease in CYP1A2 expression and activity) [Pekthong 2009]; down-regulated (in hepatocyte cultures, treatment with 0.05 mM Andrographis paniculata extract and Andrographolide results in a 60% decrease in CYP2C11 expression and activity. After in vivo administration, Andrographis paniculata extract at dose levels of 0.5 g/kg/day (i.e. 5 mg/kg/day Andrographolide equivalents) and at 2.5 g/kg/day (i.e. 25 mg/kg/day Andrographolide equivalents) and Andrographolide at dose levels of 5 and 25 mg/kg/day significantly decrease CYP2C11 activity) [Pekthong 2009]; up-regulated (beta-naphthoflavone (0.05 mM) causes a 71fold increase in CYP1A2-dependent activity and a 253fold increase in CYP1A2 mRNA expression in hepatocyte microsomes) [Pekthong 2009]; up-regulated (dexamethasone (0.05 mM) and rifampicin (0.01 mM) increase CYP2C11 activity by a mean of 1.4fold in hepatocytes) [Pekthong 2009]; up-regulated (dexamethasone (0.05 mM) increases CYP3A1 activity by a mean of 6fold and dexamethasone (0.05 mM) and rifampicin (0.01 mM) increase CYP3A1 mRNA expression by a mean of 167fold in hepatocytes) [Pekthong 2009]; up-regulated (dexamethasone-mediated CYP3A induction) [Acharya 2009]
Localisation in Rattus norvegicus: microsome [Theoharides 1981, Chan 2006, Hirao 2006, Ito 2006, Pekthong 2009, Nayeem 2010, Kobayashi 2000, Indra 2020]; microsome (membrane-bound) [Gorinova 2005]; endoplasmic reticulum [Acharya 2009]
Source tissue in Rattus norvegicus: liver [Theoharides 1981, Chan 2006, Hirao 2006, Ito 2006, Nayeem 2010, Kobayashi 2000, Indra 2020]; kidney [Chan 2006, Nayeem 2010]; lung [Chan 2006]; kidney (especially in proximal tubule, lower expression in the preglomerular microvessel, glomerulus and thick ascending limb) [Ito 2006]; isozyme tissue-specific expression analysis, regulation by PPAR [Ito 2006]; renal cortex [Ito 2006]; hepatocyte [Pekthong 2009, Acharya 2009]
Variants in Rattus norvegicus: construction of a fused enzyme between rat CYP1A1 and rat reductase on microsomes in the recombinant yeast cells, which showed enhanced specific activity as compared with the original enzyme system [Gorinova 2005]
Subunits in Rattus norvegicus: x * 50000-52000, CYP4A isoforms, SDS-PAGE [Ito 2006]
Cloning in Rattus norvegicus: functional expression of the fused enzyme between rat CYP1A1 and rat or yeast reductase in transgenic tobacco and potato plants mainly in microsomes [Gorinova 2005]; expression anbalysis at restricted feeding versus ad libitum [Hirao 2006]; expression in HepG2 cells [Kolrep 2016]
Purification in Rattus norvegicus: partially by microsome preparation [Ito 2006]
Application in Rattus norvegicus: medicine (2fold increase in enzyme activity on diet of total parenteral nutrition plus choline) [Cashman 2004]
Names used in Rattus norvegicus: CYP2E1 [Cashman 2004, Pekthong 2009]; CYP1A1 [Gorinova 2005, Chan 2006]; cytochrome P450 monooxygenase [Gorinova 2005]; CYP1B1 [Chan 2006]; CYP2B [Chan 2006]; CYP3A [Chan 2006, Acharya 2009]; cytochrome P450-dependent monooxygenase [Chan 2006]; 7-alkoxycoumarin O-dealkylase [Hirao 2006]; P450 monooxygenase [Hirao 2006]; CYP4 [Ito 2006]; CYP4A [Ito 2006]; CYP4F [Ito 2006]; cytochrome P-450 4 enzyme [Ito 2006]; CYP1A2 [Pekthong 2009, Kolrep 2016]; CYP2C11 [Pekthong 2009, Indra 2020]; CYP3A1 [Pekthong 2009, Kolrep 2016]; cytochrome P450 3A [Acharya 2009]; P450s 3A [Acharya 2009]; AA omega-hydroxylase [Nayeem 2010]; N-demethylase [Kobayashi 2000]; O-demethylase [Kobayashi 2000]; sertraline N-demethylase [Kobayashi 2000]

Protein in Phanerodontia chrysosporium: Q4G2S1, Q4G2S2, Q4G2S3, Q4L230, Q4L231 (i.e. Sporotrichum pruinosum; Q4G2S1: fragment of cytochrome P450 monooxygenase PC-foxy1; i.e. Sporotrichum pruinosum; Q4G2S2: cytochrome P450 monooxygenase pc-2; i.e. Sporotrichum pruinosum; Q4G2S3: cytochrome P450 monooxygenase pc-6; i.e. Sporotrichum pruinosum; Q4L230: fragment of cytochrome P450 monooxygenase pc-5; i.e. Sporotrichum pruinosum; Q4L231: fragment of cytochrome P450 monooxygenase pc-4; i.e. Sporotrichum pruinosum) [Doddapaneni 2005]; i.e. Sporotrichum pruinosum [Subramanian 2009]; studied in [Syed 2013a, Syed 2013b]
Natural substrates and products in Phanerodontia chrysosporium: mechanisms of secondary metabolism and oxidative biotransformation pathways in this model white rot fungus, overview [Doddapaneni 2005]
Substrates and products in Phanerodontia chrysosporium: nonylphenol + [reduced NADPH-hemoprotein reductase] + O2 -> ? [Subramanian 2009]; benzo(a)pyrene + [reduced NADPH-hemoprotein reductase] + O2 -> ? [Syed 2013a]; benzo(ghi)perylene + [reduced NADPH-hemoprotein reductase] + O2 -> ? [Syed 2013a]; fluoranthene + [reduced NADPH-hemoprotein reductase] + O2 -> ? [Syed 2013a]; no activity with fluorene, anthracene, phenanthrene, and acenaphthene [Syed 2013a]; the enzyme also acts as an alkane-hydroxylase that oxidizes n-alkanes with various chain lengths (C9to C12and C15to C19), as well as alkyl side chains (C3to C9) in alkylphenols. CYP63A2 shows preferential oxidation of long-chain alkylphenols and alkanes [Syed 2013a]; pyrene + [reduced NADPH-hemoprotein reductase] + O2 -> ? [Syed 2013a, Syed 2013b]; phenanthrene + [reduced NADPH-hemoprotein reductase] + O2 -> ? [Syed 2013b]
Inhibitors (-) in Phanerodontia chrysosporium: piperonyl butoxide (significant inhibition by 75% in nutrient-rich malt extract cultures but no inhibition in defined low-nitrogen cultures) [Subramanian 2009]
Function in Phanerodontia chrysosporium: physiological function (essential role of P450 monooxygenase(s) in nonylphenol degradation under nutrient-rich conditions) [Subramanian 2009]
Expression in Phanerodontia chrysosporium: down-regulated (some P450 genes are downregulated in nutrient-rich malt extract cultures (2.15- to 13.36fold) or in defined low-nitrogen cultures (2.02- to 4.15fold) in response to nonylphenol) [Subramanian 2009]; up-regulated (significant induction of multiple P450 monooxygenase genes by nonylphenol in nutrient-rich malt extract cultures (2- to 195fold) or under defined low-nitrogen conditions (2- to 6fold)) [Subramanian 2009]
Variants in Phanerodontia chrysosporium: W129A/L324G (the mutant shows complete loss of activity toward pyrene and retains partial oxidation activity (32%) toward phenanthrene) [Syed 2013b]; W129F/L324F (the mutant shows complete loss of activity toward both phenanthrene and pyrene) [Syed 2013b]; W129F/L324G (the mutant shows complete loss of activity toward pyrene and retains partial oxidation activity (15%) toward phenanthrene) [Syed 2013b]; W129L/L324F (the mutant shows greater oxidation of phenanthrene and pyrene compared with the wild type enzyme) [Syed 2013b]; W129L/L324G (the mutant shows complete loss of activity toward both phenanthrene and pyrene) [Syed 2013b]
Subunits in Phanerodontia chrysosporium: structural analysis [Doddapaneni 2005]; structural analysis of all cytochrome P450 monooxygenases [Doddapaneni 2005]
Cloning in Phanerodontia chrysosporium: DNA and amino acid sequence determination and analysis, and genetic structure and organization analysis of several genes, classification of 12 families and 23 subfamilies, two representative multigene P450 families CYP63 and CYP505, i.e. P450foxy, complex structural features of the P450 genes in this genome, including microexons, of 2-10 amino acids, and frequent small introns of 45-55 base pairs, tandem gene clusters, alternative splicing and functional diversity, phylogenetic analysis of the gene families, detailed overview [Doddapaneni 2005]; DNA and amino acid sequence determination and analysis, and genetic structure and organization analysis, phylogenetic analysis, overview [Doddapaneni 2005]; expressed in Pichia pastoris [Syed 2013a]; expressed in Pichia pastoris strain KM71H [Syed 2013b]
Names used in Phanerodontia chrysosporium: cytochrome P450 monooxygenase [Doddapaneni 2005, Syed 2013a, Syed 2013b]; cytochrome P450 monooxygenase pc-2 [Doddapaneni 2005]; cytochrome P450 monooxygenase pc-4 [Doddapaneni 2005]; cytochrome P450 monooxygenase pc-5 [Doddapaneni 2005]; cytochrome P450 monooxygenase pc-6 [Doddapaneni 2005]; cytochrome P450 monooxygenase PC-foxy1 [Doddapaneni 2005]; CYP5035A2 [Subramanian 2009]; CYP5035A3 [Subramanian 2009]; CYP5035A5 [Subramanian 2009]; CYP5035C1 [Subramanian 2009]; CYP5036A1 [Subramanian 2009]; CYP5036A3 [Subramanian 2009]; CYP5037B2 [Subramanian 2009]; CYP505D1 [Subramanian 2009]; CYP505D2 [Subramanian 2009]; CYP505D3 [Subramanian 2009]; CYP505D4 [Subramanian 2009]; CYP512B5 [Subramanian 2009]; CYP512H1 [Subramanian 2009]; CYP5136A2 [Subramanian 2009]; CYP5136A3 [Subramanian 2009, Syed 2013b]; CYP5136A5 [Subramanian 2009]; CYP5139A1 [Subramanian 2009]; CYP5141A1 [Subramanian 2009]; CYP5141D1 [Subramanian 2009]; CYP5142A3 [Subramanian 2009]; CYP5142C1 [Subramanian 2009]; CYP5144A3 [Subramanian 2009]; CYP5144A7 [Subramanian 2009]; CYP5144A9 [Subramanian 2009]; CYP5144C7 [Subramanian 2009]; CYP5144D4 [Subramanian 2009]; CYP5145A3 [Subramanian 2009]; CYP5147A1 [Subramanian 2009]; CYP5150B1 [Subramanian 2009]; CYP53C2 [Subramanian 2009]; CYP63A2 [Subramanian 2009, Syed 2013a]; P450 monooxygenase [Subramanian 2009]

References:
[Theoharides 1981] Theoharides, A.D.; Kupfer, D. Evidence for different hepatic microsomal monooxygenases catalyzing omega- and (omega-1)-hydroxylations of prostaglandins E1 and E2. Effects of inducers of monooxygenase on the kinetic constants of prostaglandin hydroxylation (1981), J. Biol. Chem., 256, 2168-2175.
[Oliver 1997] Oliver, C.F.; Modi, S.; Primrose, W.U.; Lian, L.Y.; Roberts, G.C.K. Engineering the substrate specificity of Bacillus megaterium cytochrome P-450 BM3: hydroxylation of alkyl trimethylammonium compounds (1997), Biochem. J., 327, 537-544.
[Sevrioukova 1999] Sevrioukova, I.F.; Li, H.; Zhang, H.; Peterson, J.A.; Poulos, T.L. Structure of a cytochrome P450-redox partner electron-transfer complex (1999), Proc. Natl. Acad. Sci. USA, 96, 1863-1868.
[Cashman 2004] Cashman, J.R.; Lattard, V.; Lin, J. Effect of total parenteral nutrition and choline on hepatic flavin-containing and cytochrome P-450 monooxygenase activity in rats (2004), Drug Metab. Dispos., 32, 222-229.
[Roccatano 2006] Roccatano, D.; Wong, T.S.; Schwaneberg, U.; Zacharias, M. Toward understanding the inactivation mechanism of monooxygenase P450 BM-3 by organic cosolvents: a molecular dynamics simulation study (2006), Biopolymers, 83, 467-476.
[Gorinova 2005] Gorinova, N.; Nedkovska, M.; Atanassov, A. Cytochrome P450 monooxygenase as a tool for metabolizing of herbicides in plants (2005), Biotechnol. Biotechnol. Equip., 19, 105-115.
[Doddapaneni 2005] Doddapaneni, H.; Chakraborty, R.; Yadav, J.S. Genome-wide structural and evolutionary analysis of the P450 monooxygenase genes (P450ome) in the white rot fungus Phanerochaete chrysosporium: Evidence for gene duplications and extensive gene clustering (2005), BMC Genomics, 6, 92.
[Chan 2006] Chan, P.K.; Lu, S.Y.; Liao, J.W.; Wei, C.F.; Tsai, Y.; Ueng, T.H. Induction and inhibition of cytochrome P450-dependent monooxygenases of rats by fungicide bitertanol (2006), Food Chem. Toxicol., 44, 2047-2057.
[Hirao 2006] Hirao, J.; Arakawa, S.; Watanabe, K.; Ito, K.; Furukawa, T. Effects of restricted feeding on daily fluctuations of hepatic functions including P450 monooxygenase activities in rats (2006), J. Biol. Chem., 281, 3165-3171.
[Eiben 2006] Eiben, S.; Kaysser, L.; Maurer, S.; Kuehnel, K.; Urlacher, V.B.; Schmid, R.D. Preparative use of isolated CYP102 monooxygenases - a critical appraisal (2006), J. Biotechnol., 124, 662-669.
[Ito 2006] Ito, O.; Nakamura, Y.; Tan, L.; Ishizuka, T.; Sasaki, Y.; Minami, N.; Kanazawa, M.; Ito, S.; Sasano, H.; Kohzuki, M. Expression of cytochrome P-450 4 enzymes in the kidney and liver: regulation by PPAR and species-difference between rat and human (2006), Mol. Cell. Biochem., 284, 141-148.
[Panicco 2008] Panicco, P.; Astuti, Y.; Fantuzzi, A.; Durrant, J.R.; Gilardi, G. P450 versus P420: Correlation between Cyclic Voltammetry and Visible Absorption Spectroscopy of the Immobilized Heme Domain of Cytochrome P450 BM3 (2008), J. Phys. Chem. B, 112, 14063.
[Branco 2008] Branco, R.J.; Seifert, A.; Budde, M.; Urlacher, V.B.; Ramos, M.J.; Pleiss, J. Anchoring effects in a wide binding pocket: The molecular basis of regioselectivity in engineered cytochrome P450 monooxygenase from B. megaterium (2008), Proteins, 73, 597-607.
[Subramanian 2009] Subramanian, V.; Yadav, J.S. Role of P450 monooxygenases in the degradation of the endocrine-disrupting chemical nonylphenol by the white rot fungus Phanerochaete chrysosporium (2009), Appl. Environ. Microbiol., 75, 5570-5580.
[Pekthong 2009] Pekthong, D.; Blanchard, N.; Abadie, C.; Bonet, A.; Heyd, B.; Mantion, G.; Berthelot, A.; Richert, L.; Martin, H. Effects of Andrographis paniculata extract and Andrographolide on hepatic cytochrome P450 mRNA expression and monooxygenase activities after in vivo administration to rats and in vitro in rat and human hepatocyte cultures (2009), Chem. Biol. Interact., 179, 247-255.
[Chen 2010] Chen, C.K.; Berry, R.E.; Shokhireva, T.K.; Murataliev, M.B.; Zhang, H.; Walker, F.A. Scanning chimeragenesis: the approach used to change the substrate selectivity of fatty acid monooxygenase CYP102A1 to that of terpene omega-hydroxylase CYP4C7 (2010), J. Biol. Inorg. Chem., 15, 159-174.
[Acharya 2009] Acharya, P.; Engel, J.C.; Correia, M.A. Hepatic CYP3A suppression by high concentrations of proteasomal inhibitors: a consequence of endoplasmic reticulum (ER) stress induction, activation of RNA-dependent protein kinase-like ER-bound eukaryotic initiation factor 2alpha (eIF2alpha)-kinase (PERK) (2009), Mol. Pharmacol., 76, 503-515.
[Nayeem 2010] Nayeem, M.A.; Zeldin, D.C.; Boegehold, M.A.; Morisseau, C.; Marowsky, A.; Ponnoth, D.S.; Roush, K.P.; Falck, J.R. Modulation by salt intake of the vascular response mediated through adenosine A(2A) receptor: role of CYP epoxygenase and soluble epoxide hydrolase (2010), Am. J. Physiol. Regul. Integr. Comp. Physiol., 299, R325-R333.
[Kobayashi 2000] Kobayashi, K.; Yamamoto, T.; Taguchi, M.; Chiba, K. High-performance liquid chromatography determination of N- and O-demethylase activities of chemicals in human liver microsomes: application of postcolumn fluorescence derivatization using Nash reagent (2000), Anal. Biochem., 284, 342-347.
[Syed 2013a] Syed, K.; Porollo, A.; Lam, Y.W.; Grimmett, P.E.; Yadav, J.S. CYP63A2, a catalytically versatile fungal P450 monooxygenase capable of oxidizing higher-molecular-weight polycyclic aromatic hydrocarbons, alkylphenols, and alkanes (2013), Appl. Environ. Microbiol., 79, 2692-2702.
[Syed 2013b] Syed, K.; Porollo, A.; Miller, D.; Yadav, J. Rational engineering of the fungal P450 monooxygenase CYP5136A3 to improve its oxidizing activity toward polycyclic aromatic hydrocarbons (2013), Protein Eng., 26, 553-557.
[Roiban 2014] Roiban, G.; Agudo, R.; Ilie, A.; Lonsdale, R.; Reetz, M. CH-activating oxidative hydroxylation of 1-tetralones and related compounds with high regio- and stereoselectivity (2014), Chem. Commun. (Camb.), 50, 14310-14313 .
[Kolrep 2016] Kolrep, F.; Hessel, S.; These, A.; Ehlers, A.; Rein, K.; Lampen, A. Differences in metabolism of the marine biotoxin okadaic acid by human and rat cytochrome P450 monooxygenases (2016), Arch. Toxicol., 90, 2025-2036 .
[Tosstorff 2014] Tosstorff, A.; Dennig, A.; Ruff, A.; Schwaneberg, U.; Sieber, V.; Mangold, K.; Schrader, J.; Holtmann, D. Mediated electron transfer with monooxygenases - Insight in interactions between reduced mediators and the co-substrate oxygen (2014), J. Mol. Catal. B, 108, 51-58 .
[Valikhani 2018] Valikhani, D.; Bolivar, J.; Dennig, A.; Nidetzky, B. A tailor-made, self-sufficient and recyclable monooxygenase catalyst based on coimmobilized cytochrome P450 BM3 and glucose dehydrogenase (2018), Biotechnol. Bioeng., 115, 2416-2425 .
[Indra 2020] Indra, R.; Pompach, P.; Vavrova, K.; Jaklova, K.; Heger, Z.; Adam, V.; Eckschlager, T.; Kopeckova, K.; Arlt, V.A.; Stiborova, M. Cytochrome P450 and flavin-containing monooxygenase enzymes are responsible for differential oxidation of the anti-thyroid-cancer drug vandetanib by human and rat hepatic microsomal systems (2020), Environ. Toxicol. Pharmacol., 74, 103310 .